Complex: CLB5-CDC28 kinase complex
Organism: Saccharomyces cerevisiae S288C
Complex Portal accession: CPX-1702
Also called: CDK1-CGS5 complex; CDK-S complex

Cyclin-dependent protein kinase complex required for the control of the cell cycle during S-phase where it is required to activate DNA replication. Essential for initiation of meiotic recombination because it phosphorylates Ser-30 of MER2, a meiosis-specific double-strand break (DSB) protein, which primes Mer2 for subsequent phosphorylation by DDK on Ser29, creating a negatively charged patch necessary for DSB formation. Also plays a role in enhancing DNA damage response and repair by targeting the chromatin remodeling factor Fun30.

Properties: CDKs have a two-lobed structure. The amino-terminal lobe contains beta-sheets, the carboxy-terminal lobe is rich in alpha-helices, and the active site is sandwiched in-between. In the cyclin-free, monomeric form the CDK catalytic cleft is closed by a region known as the T-loop, preventing enzymatic activity. Cyclin binding leads to a conformational change, enabling activation of catalytic activity.

Gene Ontology: cyclin-dependent protein kinase holoenzyme complex (GO:0000307); cellular response to DNA damage stimulus (GO:0006974); regulation of DNA-templated transcription (GO:0006355); cyclin-dependent protein serine/threonine kinase activity (GO:0004693)

Components:
CDC28 (Cyclin-dependent kinase 1, UniProt P00546)
CLB5 (S-phase entry cyclin-5, UniProt P30283)

EC: 2.7.11.22
Rhea reactions: CPX-1702, RHEA:17989
Evidence: physical interaction evidence used in manual assertion (ECO:0000353); intact:EBI-11565889